Automatic matches of the figure's words to Homo sapiens gene names (unchecked): RUNX2, MTOR, MMP13

Caption: Overview of the roles of the hypoxia, inflammatory (NF-κB and VEGF), FGF, YAP, and mTOR signaling pathways in regulating chondrocyte hypertrophy. (A) Hypoxia signaling, (B) NF-κB signaling, (C) FGF signaling, (D) VEGF signaling, (E) YAP signaling. “→” and “T” represent positive and negative actions, respectively. This figure was created with Figdraw (HOME for Researchers)
Paper: Targeting Chondrocyte Hypertrophy as Strategies for the Treatment of Osteoarthritis. Da-Long Dong, et al. Bioengineering (Basel). 2025 Jan;12(1). PMC11760869, F3
Pathway figure: Roles of the hypoxia, inflammatory (NFKB and VEGF), FGF, YAP, and mTOR signaling pathways in regulating chondrocyte hypertrophy
